Curated chemical-gene interactions, Comparative Toxicogenomics Database
Organism: Mus musculus

The compound results in decreased expression of mRNA:
- Aftph, Agap1, Akirin2, Alx1, Arl6ip4, Armc9, Arpc5l, Asns, Atf5, Atp6v1g1, Atxn7l3b, Avpr1a, Basp1, Bcl11a, Bmal1, Btf3, Btg1, Calcoco1, Calm1, Ccdc174, Ccdc90b, Cct4, Cdc42, Chic2, Cnbp, Crhbp, Crls1, Csnk1a1, Cyb5r1, Ddit3, Ddx27, Dip2c, Dusp6, Dyrk1a, Eif2s2, Eif5, Epb41l4b, Esf1, Exosc3, Fbxo11, Fbxo44, Fez1, Foxp2, Gadd45a, Glud1, Gphn, Gpr85, Gtf2h2, Hoxb8, Hspa4, Hspa9, Ints6, Irf2bp2, Kcnh2, Kctd9, Kirrel3, Klf9, Ltv1, Maf, Magoh, Mark3, Max, Mecom, Mettl3, Mplkip, Nars1, Ndufs4, Nmt1, Nol4l, Nop58, Npas3, Nup205, Nup37, Orc5, Otub2, Paip1, Papola, Phf10, Picalm, Ppargc1a, Ppp1r11, Ppp6r3, Ptprd, Ptprf, Qki, Rab39b, Rapgef4, Rars1, Rbmx2, Rcor3, Rexo2, Rpl22l1, Slc6a9, Snhg17, Snrpg, Snw1, St3gal3, Strbp, Sugp1, Syncrip, Syt9, Tcf7, Thra, Tlk2, Tnpo1, Tor1aip2, Tra2b, Ube2d3, Ube2f, Ube2w, Vegfa, Vezf1, Vldlr, Wac, Wsb1, Wtap, Ywhag, Zbtb18, Zfhx4, Zfp384, Zfp711, Zfr (PMID 28444820)

The compound results in increased expression of mRNA:
- Abcc5, Adam10, Atox1, Atp8a1, Cadm1, Ccdc122, Ccn1, Cpe, Cryab, Ext1, Fam227a, Hspa8, Krt16, Lhfpl6, Limch1, Mapre2, Mbp, Mest, Mrpl9, Myo7a, Nfx1, Nme9, P2rx7, Pcdha1, Pmp22, Prss44, Ptpra, S100a13, Scn1b, Slc31a1, Sparc, Sparcl1, St13, Timp2, Tmsb10, Tpi1, Tpra1, Trio, Vim, Zkscan1, Zscan2, Zswim6 (PMID 28444820)

The compound results in decreased expression of protein:
- Akt1, Egfr, Grb2, Mmp2, Mmp9, Plau, Ptk2, Rela, Rhoa, Sos1 (PMID 28444820)
- Bcl2l1 (PMID 32270916)

The compound results in increased expression of protein:
- Aifm1, Bax, Bid, Cat, Endog, Parp1, Sod1 (PMID 32270916)

Interactions in context:
- [Fluorouracil co-treated with the compound] results in increased expression of AIFM1 protein (PMID 32270916)
- the compound inhibits the reaction [Fluorouracil results in increased expression of BAX protein] (PMID 32270916)
- [Fluorouracil co-treated with the compound] results in decreased expression of BCL2 protein (PMID 32270916)
- the compound promotes the reaction [Fluorouracil results in decreased expression of BCL2L1 protein] (PMID 32270916)
- Fluorouracil promotes the reaction [the compound results in decreased expression of BCL2L1 protein] (PMID 32270916)
- the compound inhibits the reaction [Fluorouracil results in increased expression of BID protein] (PMID 32270916)
- the compound inhibits the reaction [Fluorouracil results in increased activity of CASP3 protein] (PMID 32270916)
- the compound promotes the reaction [Fluorouracil results in increased activity of CASP9 protein] (PMID 32270916)
- Fluorouracil inhibits the reaction [the compound results in increased expression of CAT protein] (PMID 32270916)
- the compound inhibits the reaction [Fluorouracil results in increased expression of ENDOG protein] (PMID 32270916)
- the compound promotes the reaction [Fluorouracil results in increased expression of SOD1 protein] (PMID 32270916)
- Fluorouracil promotes the reaction [the compound results in increased expression of SOD1 protein] (PMID 32270916)

Effects on cell and tissue processes:
- the compound promotes the reaction [[Fluorouracil results in increased apoptotic process] which results in increased expression of ANXA5 protein], in Blood, Cell Line, Tumor (PMID 32270916)
- the compound results in increased apoptotic process, in Blood, Cell Line, Tumor (PMID 32270916)
- [the compound results in increased apoptotic process] which results in increased expression of ANXA5 protein, in Blood, Cell Line, Tumor (PMID 32270916)
- Fluorouracil inhibits the reaction [[the compound results in increased apoptotic process] which results in increased expression of ANXA5 protein], in Blood, Cell Line, Tumor (PMID 32270916)
- the compound results in increased cell death, in Skin, Cell Line, Tumor (PMID 28444820)
- the compound affects cellular calcium ion homeostasis, in Blood, Cell Line, Tumor (PMID 32270916)
- the compound inhibits the reaction [Fluorouracil affects cellular calcium ion homeostasis], in Blood, Cell Line, Tumor (PMID 32270916)
- the compound promotes the reaction [Fluorouracil results in decreased cellular metabolic process], in Blood, Cell Line, Tumor (PMID 32270916)
- the compound results in decreased cellular metabolic process, in Blood, Cell Line, Tumor (PMID 32270916)
- Fluorouracil promotes the reaction [the compound results in decreased cellular metabolic process], in Blood, Cell Line, Tumor (PMID 32270916)
- the compound results in increased cellular response to DNA damage stimulus, in Blood, Cell Line, Tumor (PMID 32270916)
- [Fluorouracil co-treated with the compound] results in increased cellular response to DNA damage stimulus, in Blood, Cell Line, Tumor (PMID 32270916)
- [[Fluorouracil co-treated with the compound] affects mitotic cell cycle] which results in decreased G0 to G1 transition, in Blood, Cell Line, Tumor (PMID 32270916)
- the compound affects mitotic cell cycle, in Blood, Cell Line, Tumor (PMID 32270916)
- [the compound affects mitotic cell cycle] which results in decreased mitotic S phase, in Blood, Cell Line, Tumor (PMID 32270916)
- [Fluorouracil co-treated with the compound] affects mitotic cell cycle, in Blood, Cell Line, Tumor (PMID 32270916)
- Fluorouracil inhibits the reaction [[the compound affects mitotic cell cycle] which results in decreased mitotic S phase], in Blood, Cell Line, Tumor (PMID 32270916)
- the compound affects reactive oxygen species metabolic process, in Blood, Cell Line, Tumor (PMID 32270916)
- [the compound affects reactive oxygen species metabolic process] which results in increased abundance of Reactive Oxygen Species, in Blood, Cell Line, Tumor (PMID 32270916)
- the compound affects regulation of mitochondrial membrane potential, in Blood, Cell Line, Tumor, Mitochondria (PMID 32270916)
- the compound results in increased wound healing, spreading of cells, in Skin, Cell Line, Tumor (PMID 28444820)

Compound: casticin (MeSH C054133)
